MNXR164423: reaction in the MetaNetX namespace

Reaction: dTDP-beta-L-rhamnose + (20S)-ginsenoside Rh1 = ginsenoside Rg2 + dTDP + H(+)
Mass and charge balanced.
Compounds:
- dTDP-beta-L-rhamnose (MNXM1106112; chebi:57510), C16H24N2O15P2, charge -2, SMILES CC1=CN([C@H]2C[C@H](O)[C@@H](COP(=O)([O-])OP(=O)([O-])O[C@H]3O[C@@H](C)[C@H](O)[C@@H](O)[C@H]3O)O2)C(=O)NC1=O
- (20S)-ginsenoside Rh1 (MNXM727606; chebi:142487), C36H62O9, charge 0, SMILES CC(C)=CCC[C@](C)(O)[C@H]1CC[C@]2(C)[C@@H]1[C@H](O)C[C@@H]1[C@@]3(C)CC[C@H](O)C(C)(C)[C@@H]3[C@@H](O[C@@H]3O[C@H](CO)[C@@H](O)[C@H](O)[C@H]3O)C[C@]12C
- ginsenoside Rg2 (MNXM126056; chebi:77151), C42H72O13, charge 0, SMILES CC(C)=CCC[C@](C)(O)[C@H]1CC[C@]2(C)[C@@H]1[C@H](O)C[C@@H]1[C@@]3(C)CC[C@H](O)C(C)(C)[C@@H]3[C@@H](O[C@@H]3O[C@H](CO)[C@@H](O)[C@H](O)[C@H]3O[C@@H]3O[C@@H](C)[C@H](O)[C@@H](O)[C@H]3O)C[C@]12C
- dTDP (MNXM152; chebi:58369), C10H13N2O11P2, charge -3, SMILES CC1=CN([C@H]2C[C@H](O)[C@@H](COP(=O)([O-])OP(=O)([O-])[O-])O2)C(=O)NC1=O
- H(+) (MNXM1; mnx:PROTON), H, charge 1, SMILES [H+]
EC numbers: 2.4.1

The same reaction in each source database:
- MetaCyc RXN-19706: ginsenoside Rh1 + dTDP-beta-L-rhamnose => ginsenoside Rg2 + dTDP + H+
- ModelSEED rxn45035: dTDP-rhamnose + ginsenoside Rh1 = dTDP + ginsenoside Rg2
